One subsystem of Corynebacterium tuberculostearicum strain DSM 44922 (BioModels MODEL2407310001), a genome-scale metabolic model of Corynebacterium tuberculostearicum: 1 reaction and 2 genes.
The model assigns no subsystems; reactions are grouped by the KEGG pathway of their KEGG reaction, so a group may be only a fragment of its pathway.

- H2O + Palmitoyl-CoA (n-C16:0CoA) -> CoA + H+ + Hexadecanoate (n-C16:0) in the cytosol. Fatty-acid-CoA thioesterase (hexadecanoate) (EC 3.1.2.2, 3.1.2.22), encoded by WP_179386581.1 or WP_179386951.1.

Genes: WP_179386581.1, WP_179386951.1

Subsystem: Fatty acid elongation